Organism: Homo sapiens
Source: HGNC, mainclass

Members (2):
- NPBWR1, NPBWR2

Category: Neuropeptides B and W receptors